Pathway figure: Proposed model of the cell death pathways induced by MWBSE
Paper: The Traditional Chinese Medicine Formula Modified Wu Bao San Induces Cell Cycle Arrest and Apoptosis through Restoration of Retinoblastoma Protein Function and Inhibition of Aurora Kinase Activity. Chih-Jui Chang, et al. J Cancer. 2025;16(10). PMC12305626, F7
Text mining of the figure suggests these Homo sapiens genes: WARS1, CDKN1A, TCEAL1, NSG1, H3P16, BAX, CDKN2C, UBE2I, MAFK, EEF1E1, ZNF197, ATRAID, LAMTOR1, TPPP2, H3P12, MED21

Caption: Proposed model of the cell death pathways induced by MWBSE. This schematic illustrates the proposed mechanisms through which MWBSE induces cell death, involving the inhibition of Aurora kinases, cytokinesis failure, cell cycle arrest, Rb dephosphorylation, and the activation of apoptosis pathways
